tribromopyrrole-2-carboxylate (cpd35986) in ModelSEED biochemistry

formula C5HBr3NO2, charge -1, mass 346.78; SMILES O=C([O-])c1[nH]c(Br)c(Br)c1Br; InChIKey GPADKIKEHFMOHG-UHFFFAOYSA-M

MetaCyc CPD-20568

Formed in:
- H2O + Bmp1-tribromopyrrole-2-carboxylate <=> H+ + ACP + tribromopyrrole-2-carboxylate (rxn46296)
Consumed in:
- H+ + tribromopyrrole-2-carboxylate => CO2 + 2,3,4-tribromo-1H-pyrrole (rxn44041)